Compound: 4-Fluorophenol
KEGG compound C16485

[Properties]
- Formula: C6H5FO
- Exact mass: 112.0324
- Mol weight: 112.1017

[Cross-references]
- CAS: 371-41-5
- PubChem: 47205781
- ChEBI: 42533
- PDB-CCD: FPN[PDBj]
- NIKKAJI: J34.560A
